Organism: Homo sapiens

Steps in order:

(1) Binding
Inputs: G alpha s_GDP:(G beta:G gamma) [plasma membrane] + D1-like receptor [integral component of plasma membrane]
Outputs: D1 receptor:G proteins {form 2} [plasma membrane]
Where:
  G alpha s_GDP:(G beta:G gamma) = complex of G beta:G gamma, G alpha s_GDP
  G beta:G gamma = complex of G beta, G gamma
  G beta: any of GNB5, GNB3
  G gamma: any of GNGT2
  G alpha s_GDP = complex of G alpha s, GDP
  G alpha s: any of GNAS
  D1-like receptor: any of DRD1, DRD5
  D1 receptor:G proteins {form 2} = complex of D1-like receptor, G alpha s_GDP:(G beta:G gamma)
Evidence (PubMed): 15521361
Leads to: step 2

(2) Gdp-gtp exchange
Inputs: G alpha s_GDP
Outputs: G alpha s_GTP
Location: plasma membrane
Where:
  G alpha s_GTP = complex of GTP, G alpha s
Evidence (PubMed): 15521361

Genes (6): DRD1, DRD5, GNAS, GNB3, GNB5, GNGT2

These steps make up the pathway: G alpha s GDP-GTP exchange signaling ( GPCR Dopamine D1like receptor signaling pathway )
INOH (Pathway Commons 12) MI0019443

Evidence (PubMed): 15521361